ZNF226 (Homo sapiens): relations recorded in Comparative Toxicogenomics Database
Pathway Commons computed the links between genes from records about chemicals. Many just mean that two genes share a chemical or a treatment in the cited papers.

ZNF226 has its expression controlled by NOG [PMID 27188386].
ZNF226 is affected by 17beta-estradiol [PMID 22574217, 23019147]; Lactic Acid [PMID 30851411]; N(alpha)-methyl-L-tryptophan [PMID 31054353]; acetaldehyde [PMID 23416264]; acrylamide [PMID 32763439]; aflatoxin B1 [PMID 27153756]; atrazine [PMID 22378314]; benzo[a]pyrene [PMID 22316170]; copper(II) sulfate [PMID 19549813]; coumestrol [PMID 19167446]; dorsomorphin [PMID 27188386]; entinostat [PMID 26272509, 27188386]; ethyl methanesulfonate [PMID 23649840]; folic acid [PMID 21867686]; formaldehyde [PMID 20655997, 23649840, 27905399]; methyl methanesulfonate [PMID 23649840]; methylmercury chloride [PMID 28001369]; methylparaben [PMID 31745603]; ozone [PMID 35430440]; sodium arsenite [PMID 34032870]; sunitinib [PMID 31533062]; trichostatin A [PMID 26272509, 27188386]; urethane [PMID 28818685]; valproic acid [PMID 23179753, 24383497, 24935251, 26272509, 27188386, 28001369].